Syncrip: innate immunity interactions
Curated in InnateDB. Organism: Mus musculus.

- Eed interacts with Syncrip (physical association). coimmunoprecipitation, stem cell, embryo, PMID 24457600; affinity chromatography technology, PMID 24457600